Organism: Pseudomonas aeruginosa PAO1
General function: Involved in catalytic activity
Specific function: The beta subunit is responsible for the synthesis of L- tryptophan from indole and L-serine

Pathways:
Glycine, serine and threonine metabolism (pae00260); Metabolic pathways (pae01100); Phenylalanine, tyrosine and tryptophan biosynthesis (pae00400); Tryptophan metabolism (pae00380)

Metabolites:
D-Glyceraldehyde 3-phosphate; Indole; Indoleglycerol phosphate; L-Serine; L-Tryptophan; Water

Gene Ontology:
Function: binding; carbon-oxygen lyase activity; catalytic activity; cofactor binding; hydro-lyase activity; lyase activity; pyridoxal phosphate binding; tryptophan synthase activity
Process: cellular amino acid and derivative metabolic process; cellular amino acid derivative metabolic process; cellular biogenic amine metabolic process; cellular metabolic process; indolalkylamine metabolic process; metabolic process; tryptophan metabolic process

Protein: Tryptophan synthase beta chain (trpB, PA0036)